MNXR166310: polypeptide N-acetylgalactosaminyltransferase

Reaction: a 3-O-[N-acetyl-alpha-D-galactosaminyl]-L-seryl-[protein] (MNXM1090564) + UDP (MNXM1102128) = L-seryl-[protein] (MNXM1091328) + UDP-N-acetyl-alpha-D-galactosamine (MNXM1100890)
Not balanced or not checked.
Compounds:
- a 3-O-[N-acetyl-alpha-D-galactosaminyl]-L-seryl-[protein] (MNXM1090564; rheaG:12788)
- UDP (MNXM1102128; chebi:58223), C9H11N2O12P2, charge -3, SMILES O=C1C=CN([C@@H]2O[C@H](COP(=O)([O-])OP(=O)([O-])[O-])[C@@H](O)[C@H]2O)C(=O)N1
- L-seryl-[protein] (MNXM1091328; rheaG:9863)
- UDP-N-acetyl-alpha-D-galactosamine (MNXM1100890; chebi:67138), C17H25N3O17P2, charge -2, SMILES CC(=O)N[C@H]1[C@@H](OP(=O)([O-])OP(=O)([O-])OC[C@H]2O[C@@H](N3C=CC(=O)NC3=O)[C@H](O)[C@@H]2O)O[C@H](CO)[C@H](O)[C@@H]1O
EC numbers: 2.4.1.41 (polypeptide N-acetylgalactosaminyltransferase)

The same reaction in each source database:
- Rhea 23956: L-seryl-[protein] + UDP-N-acetyl-alpha-D-galactosamine = a 3-O-[N-acetyl-alpha-D-galactosaminyl]-L-seryl-[protein] + UDP + H(+)
